Perillyl-CoA (cpd08726) in ModelSEED biochemistry

formula C31H44N7O17P3S, charge -4, mass 912.0; SMILES C=C(C)C1CC=C(C(=O)SCCNC(=O)CCNC(=O)[C@H](O)C(C)(C)COP(=O)([O-])OP(=O)([O-])OC[C@H]2O[C@@H](n3cnc4c(N)ncnc43)[C@H](O)[C@@H]2OP(=O)([O-])[O-])CC1; InChIKey OXKCUIYSFSJEKA-GIOVMEBGSA-J

KEGG C11929; MetaCyc Perillyl-CoA

Formed in:
- ATP + CoA + Perillic acid <=> ADP + Phosphate + Perillyl-CoA (rxn04235, EC 6.2.1.-)
- ATP + CoA + Perillic acid <=> PPi + AMP + Perillyl-CoA (rxn04236, EC 6.2.1.-)
- 2-Hydroxy-4-isopropenylcyclohexane-1-carboxyl-CoA => H2O + Perillyl-CoA (rxn04237, EC 4.2.1.-)
- ATP + 2 CoA + H+ + 2 Perillic acid <=> H2O + ADP + Phosphate + 2 Perillyl-CoA (rxn31508)
- ATP + 2 CoA + H+ + 2 Perillic acid <=> H2O + PPi + AMP + 2 Perillyl-CoA (rxn31509)